One subsystem of Jerby2010_Liver_Metabolism (BioModels MODEL1009150002), a genome-scale metabolic model of an unnamed organism: 10 reactions and 24 genes.

- Cys-Gly + H2O => L-Cysteine + Glycine in the cytoplasm. alanyl aminopeptidase (cys-gly) (EC 3.4.11.1, 3.4.11.2, 3.4.11.23), encoded by 290.1.
- ATP + L-Cysteine + L-Glutamate => ADP + gamma-L-Glutamyl-L-cysteine + H+ + Phosphate in the cytoplasm. gamma-glutamylcysteine synthetase (EC 6.3.2.2), encoded by (2729.1) and (2730.1).
- ATP + gamma-L-Glutamyl-L-cysteine + Glycine => ADP + Reduced glutathione + H+ + Phosphate in the cytoplasm. glutathione synthetase (EC 6.3.2.3), encoded by 2937.1.
- 2 Reduced glutathione + Hydrogen peroxide <=> Oxidized glutathione + 2 H2O in the cytoplasm. glutathione peridoxase, encoded by (7001.3) or (5052.3) or (2877.1) or (2876.2) or (5052.2) or (2876.1) or (5052.1) or (7001.1) or (2879.1) or (7001.2).
- L-Alanine [cytoplasm] + Reduced glutathione [cytoplasm] => Cys-Gly [extracellular] + 5-L-Glutamyl-L-alanine [extracellular]. g-glutamyltransferase (e), encoded by (2679.1) or (2678.1) or (2678.3) or (2678.2).
- Cys-Gly + H2O => L-Cysteine + Glycine in the extracellular. alanyl aminopeptidase (cys-gly) (e) (EC 3.4.11.1, 3.4.11.2, 3.4.11.23), encoded by 290.1.
- 5-L-Glutamyl-L-alanine [extracellular] => 5-Oxoproline [cytoplasm] + L-Alanine [cytoplasm]. gamma-glutamylcyclotransferase, encoded by 2655.1.
- 5-Oxoproline + ATP + 2 H2O => ADP + L-Glutamate + H+ + Phosphate in the cytoplasm. 5-Oxoproline amidohydrolase (ATP-hydrolysing) (ir), encoded by 26873.1.
- 2 Reduced glutathione + Hydrogen peroxide <=> Oxidized glutathione + 2 H2O in the mitochondrion. glutathione peroxidase, mitochondria (EC 1.11.1.9), encoded by (10935.1) or (2879.1) or (10935.2).
- 2 Reduced glutathione + Hydrogen peroxide <=> Oxidized glutathione + 2 H2O in the extracellular. glutathione peroxidase (e) (EC 1.11.1.9), encoded by (2878.1) or (257202.1).

Genes: 26873.1, 2655.1, 290.1, 7001.3, 5052.3, 2877.1, 2876.2, 5052.2, 2876.1, 5052.1, 7001.1, 2879.1, 7001.2, 2937.1, 10935.1, 10935.2, 2729.1, 2730.1, 2679.1, 2678.1, 2678.3, 2678.2, 2878.1, 257202.1

Subsystem: Glutathione Metabolism